MNXR205407: reaction in the MetaNetX namespace

Reaction: (S)-carnitine [side 1] + (9Z)-Icos-9-enoylcarnitine [side 2] = (S)-carnitine [side 2] + (9Z)-Icos-9-enoylcarnitine [side 1]
Mass and charge balanced. Transport between compartments.

The same reaction in each source database:
- VMH HMR_2685: L-Carnitine [cytosol] + Eicosenoylcarnitine(9) [mitochondrion] => L-Carnitine [mitochondrion] + Eicosenoylcarnitine(9) [cytosol]
- VMH HMR_2839: L-Carnitine [cytosol] + Eicosenoylcarnitine(9) [endoplasmic reticulum] => L-Carnitine [endoplasmic reticulum] + Eicosenoylcarnitine(9) [cytosol]
